Ptpn1: innate immunity interactions
Curated in InnateDB. Organism: Mus musculus.

Phosphorylation of Stat5b by Ptpn1 (dephosphorylation; Ptpn1 as enzyme, Stat5b as enzyme target). dephosphorylation reaction, fibroblast, kidney, PMID 10993888
Phosphorylation of Stat5a by Ptpn1 (dephosphorylation; Ptpn1 as enzyme, Stat5a as enzyme target). dephosphorylation reaction, fibroblast, kidney, PMID 10993888
Stat5a physically interacts with Ptpn1 (physical interaction). gst pull down, fibroblast, kidney, PMID 10993888
Stat5b physically interacts with Ptpn1 (physical interaction). gst pull down, fibroblast, kidney, PMID 10993888